Cyclic nucleotide-gated olfactory channel (gene CNGA2, UniProt Q03041, BMDBP01991)

Organism: Bos taurus
Type: enzyme
General function: Signal transduction mechanisms
Specific function: Odorant signal transduction is probably mediated by a G-protein coupled cascade using cAMP as second messenger. The olfactory channel can be shown to be activated by cyclic nucleotides which leads to a depolarization of olfactory sensory neurons.

Associated metabolites
Cyclic AMP